# Congenital Bile Acid Synthesis Defect Type II (SMP0000314, PW000192)

Organism: Homo sapiens
Category: Disease

## Description
Congenital Bile Acid Synthesis Defect Type II is a congenital defect in bile acid synthesis with delta(4)-3-oxosteroid 5-beta-reductase deficiency is caused by mutation in the AKR1D1 gene. 3-oxo-5-beta-steroid 4-dehydrogenase catalyzes the bile acid intermediates 7-alpha,12-alpha-dihydroxy-4-cholesten-3-one and 7-alpha-hydroxy-4-cholesten-3-one. Chenodeoxycholic acid and cholic acid are decreased in plasma and urine. Symptoms of this disease include cholestatic jaundice, atypical oxo and allo bile acids in urine and serum, liver failure, and steatosis.

## Reactions and transport
1. Transport: CE(22:2(13Z,16Z)) [Extracellular Space] => CE(22:2(13Z,16Z))
2. Water + CE(22:2(13Z,16Z)) => Palmitic acid + Cholesterol; catalysed by Lysosomal acid lipase/cholesteryl ester hydrolase (LIPA); EC 3.1.1.13
3. Transport: Cholesterol [Extracellular Space] => Cholesterol
4. Oxygen + Cholesterol + NADPH => Water + NADP + 7a-Hydroxycholesterol; catalysed by Cholesterol 7-alpha-monooxygenase (CYP7A1); EC 1.14.13.17
5. 7a-Hydroxycholesterol + NAD => NADH + 7a-Hydroxy-cholestene-3-one; catalysed by 3 beta-hydroxysteroid dehydrogenase type 7 (HSD3B7)
6. Oxygen + NADPH + 7a-Hydroxy-cholestene-3-one => Water + 7a,12a-Dihydroxy-cholestene-3-one + NADP; catalysed by 7-alpha-hydroxycholest-4-en-3-one 12-alpha-hydroxylase (CYP8B1); EC 1.14.13.95
7. 7a,12a-Dihydroxy-cholestene-3-one + NADPH => NADP + 7a,12a-Dihydroxy-5b-cholestan-3-one; catalysed by 3-oxo-5-beta-steroid 4-dehydrogenase (AKR1D1); EC 1.3.1.3
8. NADP + 7a,12a-Dihydroxy-5b-cholestan-3-one => NADPH + 5-b-Cholestane-3a ,7a ,12a-triol; catalysed by Aldo-keto reductase family 1 member C4 (AKR1C4)
9. 3 Oxygen + 3 NADPH + 5-b-Cholestane-3a ,7a ,12a-triol => 4 Water + 3 NADP + 27-Deoxy-5b-cyprinol; catalysed by Sterol 26-hydroxylase, mitochondrial (CYP27A1); EC 1.14.13.15
10. 3 Oxygen + 3 NADPH + 27-Deoxy-5b-cyprinol => 4 Water + 3 NADP + 3a,7a,12a-Trihydroxy-5b-cholestan-26-al; catalysed by Sterol 26-hydroxylase, mitochondrial (CYP27A1); EC 1.14.13.15
11. 3a,7a,12a-Trihydroxy-5b-cholestan-26-al => 3α,7α,12α-Trihydroxy-5β-cholestanoic acid; catalysed by Sterol 26-hydroxylase, mitochondrial (CYP27A1); EC 1.14.13.15
12. Coenzyme A + 3α,7α,12α-Trihydroxy-5β-cholestanoic acid + Adenosine triphosphate => Adenosine diphosphate + 3a,7a,12a-Trihydroxy-5b-24-oxocholestanoyl-CoA + Pyrophosphate; catalysed by Bile acyl-CoA synthetase (SLC27A5); EC 6.2.1.7
13. 3a,7a,12a-Trihydroxy-5b-24-oxocholestanoyl-CoA => 3a,7a,12a-Trihydroxy-5b-24-oxocholestanoyl-CoA (the change is not specified); catalysed by Alpha-methylacyl-CoA racemase (AMACR); EC 5.1.99.4; in Peroxisome
14. 3a,7a,12a-Trihydroxy-5b-24-oxocholestanoyl-CoA + Acceptor + Water => Reduced acceptor + 3a,7a,12a-Trihydroxy-5b-cholest-24-enoyl-CoA; catalysed by Peroxisomal acyl-coenzyme A oxidase 2 (ACOX2); EC 1.17.99.3; in Peroxisome
15. Water + 3a,7a,12a-Trihydroxy-5b-cholest-24-enoyl-CoA => 3a,7a,12a,24-Tetrahydroxy-5b-cholestanoyl-CoA; catalysed by Peroxisomal multifunctional enzyme type 2 (HSD17B4); in Peroxisome
16. NAD + 3a,7a,12a,24-Tetrahydroxy-5b-cholestanoyl-CoA => 3a,7a,12a-Trihydroxy-5b-24-oxocholestanoyl-CoA + NADH; catalysed by Peroxisomal multifunctional enzyme type 2 (HSD17B4); in Peroxisome
17. 3a,7a,12a-Trihydroxy-5b-24-oxocholestanoyl-CoA + Coenzyme A => Propionyl-CoA + Choloyl-CoA; catalysed by Non-specific lipid-transfer protein (SCP2); EC 2.3.1.176; in Peroxisome
18. Choloyl-CoA + Glycine => Coenzyme A + Glycocholic acid; catalysed by Bile acid-CoA:amino acid N-acyltransferase (BAAT)
19. Taurine + Choloyl-CoA => Taurocholic acid + Coenzyme A; catalysed by Bile acid-CoA:amino acid N-acyltransferase (BAAT); in Cytoplasm
20. 27-Deoxy-5b-cyprinol => 5b-Cyprinol sulfate
21. 3 Oxygen + Cholesterol + 3 NADPH => 4 Water + 3 NADP + 27-Hydroxycholesterol; catalysed by 25-hydroxycholesterol 7-alpha-hydroxylase (CYP7B1); EC 1.14.13.100
22. Oxygen + NADPH + 27-Hydroxycholesterol => Water + NADP + 7-a,27-Dihydroxycholesterol; catalysed by 25-hydroxycholesterol 7-alpha-hydroxylase (CYP7B1); EC 1.14.13.100
23. 7-a,27-Dihydroxycholesterol + NADP => 7 α,26-Dihydroxy-4-cholesten-3-one + NADPH; catalysed by 3 beta-hydroxysteroid dehydrogenase type 7 (HSD3B7); in Endoplasmic Reticulum
24. Oxygen + NADPH + 27-Hydroxycholesterol => Water + NADP + 7-a,27-Dihydroxycholesterol; catalysed by Cholesterol 7-alpha-monooxygenase (CYP7A1); EC 1.14.13.17
25. 3 Oxygen + 3 NADPH + 27-Hydroxycholesterol => 4 Water + 3 NADP + 3 β-Hydroxy-5-cholestenoate; catalysed by Sterol 26-hydroxylase, mitochondrial (CYP27A1); EC 1.14.13.15
26. Oxygen + 3 β-Hydroxy-5-cholestenoate + NADPH => Water + 3β,7α-Dihydroxy-5-cholestenoate + NADP; catalysed by 25-hydroxycholesterol 7-alpha-hydroxylase (CYP7B1); EC 1.14.13.100
27. 3β,7α-Dihydroxy-5-cholestenoate + NAD => NADH + 7α-Hydroxy-3-oxo-4-cholestenoate; catalysed by 3 beta-hydroxysteroid dehydrogenase type 7 (HSD3B7)
28. Oxygen + Cholesterol + AH2 => Water + 25-Hydroxycholesterol + A; catalysed by Cholesterol 25-hydroxylase (CH25H); EC 1.14.99.38; in Endoplasmic Reticulum
29. Oxygen + NADPH + 25-Hydroxycholesterol => Water + NADP + 7-a,25-Dihydroxycholesterol; catalysed by 25-hydroxycholesterol 7-alpha-hydroxylase (CYP7B1); EC 1.14.13.100
30. Oxygen + Cholesterol + NADPH => Water + 24-Hydroxycholesterol + NADP; catalysed by Cholesterol 24-hydroxylase (CYP46A1); EC 1.14.13.98
31. 24-Hydroxycholesterol + Oxygen + NADPH => Water + NADP + (24R)-Cholest-5-ene-3-β,7-α,24-triol; catalysed by 24-hydroxycholesterol 7-alpha-hydroxylase (CYP39A1); EC 1.14.13.99
32. 7a-Hydroxy-5b-cholestan-3-one + NAD => 3a,7a-Dihydroxy-5b-cholestane + NADP; catalysed by Aldo-keto reductase family 1 member C4 (AKR1C4); in Cytosol
33. 3 Oxygen + 3 NADPH + 3a,7a-Dihydroxy-5b-cholestane => 3 Water + 3 NADP + 3 α,7 α,26-Trihydroxy-5β-cholestane; catalysed by Sterol 26-hydroxylase, mitochondrial (CYP27A1); EC 1.14.13.15
34. 3 α,7 α,26-Trihydroxy-5β-cholestane => 3a,7a-Dihydroxy-5b-cholestan-26-al; catalysed by Sterol 26-hydroxylase, mitochondrial (CYP27A1); EC 1.14.13.15
35. 3a,7a-Dihydroxy-5b-cholestan-26-al => 3α,7α-Dihydroxycoprostanic acid; catalysed by Sterol 26-hydroxylase, mitochondrial (CYP27A1); EC 1.14.13.15
36. Coenzyme A + 3α,7α-Dihydroxycoprostanic acid + Adenosine triphosphate => 3'-AMP + 3a,7a-Dihydroxy-5b-cholestanoyl-CoA + Pyrophosphate; catalysed by Bile acyl-CoA synthetase (SLC27A5); EC 6.2.1.7
37. 3a,7a-Dihydroxy-5b-cholestanoyl-CoA => 3a,7a-Dihydroxy-5b-cholestanoyl-CoA (the change is not specified); catalysed by Alpha-methylacyl-CoA racemase (AMACR); EC 5.1.99.4; in Peroxisome
38. 3a,7a-Dihydroxy-5b-cholestanoyl-CoA + Water => 3a,7a-Dihydroxy-5b-cholest-24-enoyl-CoA; catalysed by Peroxisomal acyl-coenzyme A oxidase 2 (ACOX2); EC 1.17.99.3; in Peroxisome
39. Water + 3a,7a-Dihydroxy-5b-cholest-24-enoyl-CoA => 3 α,7 α,24-Trihydroxy-5β-cholestanoyl-CoA; catalysed by Peroxisomal multifunctional enzyme type 2 (HSD17B4); in Peroxisome
40. 3 α,7 α,24-Trihydroxy-5β-cholestanoyl-CoA => Chenodeoxycholoyl-CoA + Water; catalysed by Peroxisomal multifunctional enzyme type 2 (HSD17B4); in Peroxisome
41. Taurine + Chenodeoxycholoyl-CoA => Taurochenodesoxycholic acid; catalysed by Bile acid-CoA:amino acid N-acyltransferase (BAAT)
42. Glycine + Chenodeoxycholoyl-CoA => Chenodeoxycholic acid glycine conjugate + Glycocholic acid; catalysed by Bile acid-CoA:amino acid N-acyltransferase (BAAT)
43. Chenodeoxycholoyl-CoA + Coenzyme A => Chenodeoxycholoyl-CoA + Propionyl-CoA; catalysed by Non-specific lipid-transfer protein (SCP2); EC 2.3.1.176; in Peroxisome
44. 3'-AMP + Choloyl-CoA + Pyrophosphate => Coenzyme A + Cholic acid + Adenosine triphosphate; catalysed by Bile acyl-CoA synthetase (SLC27A5); EC 6.2.1.7
45. Cholic acid + Chenodeoxycholoyl-CoA + Adenosine triphosphate => 3'-AMP + Chenodeoxycholic acid + Pyrophosphate; catalysed by Bile acyl-CoA synthetase (SLC27A5); EC 6.2.1.7
46. 7a-Hydroxy-5b-cholestan-3-one + NADP => NADPH + 7a-Hydroxy-cholestene-3-one; catalysed by 3-oxo-5-beta-steroid 4-dehydrogenase (AKR1D1); EC 1.3.1.3

## Linked pathways
Intestinal Microflora via Lithocholic acid glycine conjugate, Taurochenodesoxycholic acid, Lithocholyltaurine, Chenodeoxycholic acid glycine conjugate, Chenodeoxycholic acid, Lithocholic acid; Intestinal Microflora via Cholic acid, Glycocholic acid, Deoxycholic acid glycine conjugate, Taurocholic acid, Taurodeoxycholic acid, Deoxycholic acid; Steroid Biosynthesis (SMP0000023) via Cholesterol

## Proteins
Peroxisomal acyl-coenzyme A oxidase 2 (ACOX2, Q99424); 25-hydroxycholesterol 7-alpha-hydroxylase (CYP7B1, O75881); 3-oxo-5-beta-steroid 4-dehydrogenase (AKR1D1, P51857); Bile acid-CoA:amino acid N-acyltransferase (BAAT, Q14032); Aldo-keto reductase family 1 member C4 (AKR1C4, P17516); Lysosomal acid lipase/cholesteryl ester hydrolase (LIPA, P38571); Cholesterol 7-alpha-monooxygenase (CYP7A1, P22680); Non-specific lipid-transfer protein (SCP2, P22307); Peroxisomal multifunctional enzyme type 2 (HSD17B4, P51659); 3 beta-hydroxysteroid dehydrogenase type 7 (HSD3B7, Q9H2F3); Cholesterol 24-hydroxylase (CYP46A1, Q9Y6A2); Sterol 26-hydroxylase, mitochondrial (CYP27A1, Q02318); Bile acyl-CoA synthetase (SLC27A5, Q9Y2P5); Cholesterol 25-hydroxylase (CH25H, O95992); 24-hydroxycholesterol 7-alpha-hydroxylase (CYP39A1, Q9NYL5); 7-alpha-hydroxycholest-4-en-3-one 12-alpha-hydroxylase (CYP8B1, Q9UNU6); Alpha-methylacyl-CoA racemase (AMACR, Q9UHK6)

## Metabolites
(24R)-Cholest-5-ene-3-β,7-α,24-triol; 24-Hydroxycholesterol; 25-Hydroxycholesterol; 27-Deoxy-5b-cyprinol; 27-Hydroxycholesterol; 3 α,7 α,24-Trihydroxy-5β-cholestanoyl-CoA; 3 α,7 α,26-Trihydroxy-5β-cholestane; 3 β-Hydroxy-5-cholestenoate; 3'-AMP; 3a,7a,12a,24-Tetrahydroxy-5b-cholestanoyl-CoA; 3a,7a,12a-Trihydroxy-5b-24-oxocholestanoyl-CoA; 3a,7a,12a-Trihydroxy-5b-cholest-24-enoyl-CoA; 3a,7a,12a-Trihydroxy-5b-cholestan-26-al; 3a,7a-Dihydroxy-5b-cholest-24-enoyl-CoA; 3a,7a-Dihydroxy-5b-cholestan-26-al; 3a,7a-Dihydroxy-5b-cholestane; 3a,7a-Dihydroxy-5b-cholestanoyl-CoA; 3α,7α,12α-Trihydroxy-5β-cholestanoic acid; 3α,7α-Dihydroxycoprostanic acid; 3β,7α-Dihydroxy-5-cholestenoate; 5-b-Cholestane-3a ,7a ,12a-triol; 5b-Cyprinol sulfate; 7 α,26-Dihydroxy-4-cholesten-3-one; 7-a,25-Dihydroxycholesterol; 7-a,27-Dihydroxycholesterol; 7a,12a-Dihydroxy-5b-cholestan-3-one; 7a,12a-Dihydroxy-cholestene-3-one; 7a-Hydroxy-5b-cholestan-3-one; 7a-Hydroxy-cholestene-3-one; 7a-Hydroxycholesterol; 7α-Hydroxy-3-oxo-4-cholestenoate; A; AH2; Acceptor; Adenosine diphosphate; Adenosine triphosphate; CE(22:2(13Z,16Z)); Chenodeoxycholic acid; Chenodeoxycholic acid glycine conjugate; Chenodeoxycholoyl-CoA; Cholesterol; Cholic acid; Choloyl-CoA; Coenzyme A; Deoxycholic acid; Deoxycholic acid glycine conjugate; Glycine; Glycocholic acid; Lithocholic acid; Lithocholic acid glycine conjugate; Lithocholyltaurine; NAD; NADH; NADP; NADPH; Oxygen; Palmitic acid; Propionyl-CoA; Pyrophosphate; Reduced acceptor; Taurine; Taurochenodesoxycholic acid; Taurocholic acid; Taurodeoxycholic acid; Water

## References
PMID 12970144, PMID 3198770, PMID 9024384, PMID 23897684, PMID 10842086, PMID 16141072, PMID 15489334, PMID 21183079, PMID 9642112, PMID 9671728